Selenious Acid
Mus musculus, Comparative Toxicogenomics Database, MeSH D020887

Selenious Acid results in increased activity of protein:
- Txnrd1 (PMID 24853413)
